Organism: Saccharomyces cerevisiae S288C
EC: 2.5.1.18
Location: Cytoplasm
General function: Posttranslational modification, protein turnover, chaperones
Specific function: Active as '1-Cys' thiol transferase against beta- hydroxyethyl disulfide (HED), as dehydroascorbate reductase and as dimethylarsinic acid reductase, while not active against the standard GST substrate 1-chloro-2,4-dinitrobenzene (CDNB)

Pathways:
Glutathione metabolism (PW002395); Glutathione metabolism (ec00480)

Metabolites:
Glutathione

References:
PMID 9169872, PMID 17322287, PMID 16709151, PMID 16936141

Protein: Glutathione S-transferase omega-like 3 (GTO3, YMR251W, UniProt Q04806)